Reaction: H2O + ABZ-Dap(O2(Cbz))-Dap(Cbz)-Dap(GO1)-Arg-ANB-NH2 <-> ANB-NH2 + ABZ-Dap(O2(Cbz))-Dap(Cbz)-Dap(GO1)-Arg-OH (SABIO-RK)

Homo sapiens: Serine endopeptidases (EC 3.4.21), PRSS57 (Q6UWY2). Source: PEGylated substrates of NSP4 protease: A tool to study protease specificity (PMID 26955973).
  ABZ-Dap(O2(Cbz))-Dap(Cbz)-Dap(GO1)-Arg-ANB-NH2 + H2O => ANB-NH2 + ABZ-Dap(O2(Cbz))-Dap(Cbz)-Dap(GO1)-Arg-OH; rate law Michaelis-Menten; recombinant; pH 7.4, 37 °C; concentration(unknown compound) 1.46e-09 M, kcat 1 ± 0.1 s^-1, kcat/Km(ABZ-Dap(O2(Cbz))-Dap(Cbz)-Dap(GO1)-Arg-ANB-NH2) 1.316e+05 M^-1 s^-1, Km(ABZ-Dap(O2(Cbz))-Dap(Cbz)-Dap(GO1)-Arg-ANB-NH2) 7.6e-06 ± 5e-07 M